Activation, PTGS-2 (Prostaglandin-endoperoxide synthase 2) leads to Decrease, leukocyte adherence
Key event relationship 1478, AOP-Wiki
Upstream event: Activation, PTGS-2 (Prostaglandin-endoperoxide synthase 2)
Downstream event: Decrease, leukocyte adherence

Part of:
- Gastric ulcer formation (AOP 217)